Glycogen biosynthetic process (Dmel)
GO-CAM causal activity model. Organism: Drosophila melanogaster.
Gene products: Agbe, Glys, Gyg, Pgm1, Ugp

Activities:
1. phosphoglucomutase activity, enabled by Pgm1 [direct assay: PMID 2943269]
   alpha-D-glucose 6-phosphate(2-) => alpha-D-glucose 1-phosphate(2-) [FB:FBrf0043784, FB:FBrf0138411, PMID 11560897, PMID 2943269]
   occurs in: cytosol [GO_REF:0000111]
   part of: glycogen biosynthetic process [PMID 11560897]

2. UTP:glucose-1-phosphate uridylyltransferase activity, enabled by Ugp [sequence similarity: GO_REF:0000024]
   alpha-D-glucose 1-phosphate(2-) => UDP-alpha-D-glucose(2-) [FB:FBrf0255270, GO_REF:0000024]
   occurs in: cytosol [PMID 25294944]
   part of: glycogen biosynthetic process [GO_REF:0000024]

3. glycogenin glucosyltransferase activity, enabled by Gyg [sequence similarity: GO_REF:0000024]
   input: UDP-alpha-D-glucose(2-) [FB:FBrf0255270, GO_REF:0000024]
   occurs in: cytosol [PMID 25294944]
   part of: glycogen biosynthetic process [GO_REF:0000024]
   provides input for step 4 (Glys alpha-1,4-glucan glucosyltransferase (UDP-glucose donor) activity) [sequence similarity: FB:FBrf0255270, GO_REF:0000024]

4. alpha-1,4-glucan glucosyltransferase (UDP-glucose donor) activity, enabled by Glys [direct assay: PMID 2121604]
   occurs in: cytosol [PMID 30918052]
   output: glycogen [FB:FBrf0051874, PMID 2121604]
   part of: glycogen biosynthetic process [PMID 30918052]
   provides input for step 5 (Agbe 1,4-alpha-glucan branching enzyme activity) [direct assay: FB:FBrf0051874, PMID 2121604]

5. 1,4-alpha-glucan branching enzyme activity, enabled by Agbe [author statement without traceable support: PMID 30918052]
   occurs in: cytosol [GO_REF:0000024]
   output: glycogen [GO_REF:0000033]
   part of: glycogen biosynthetic process [PMID 30918052]
   provides input for step 4 (Glys alpha-1,4-glucan glucosyltransferase (UDP-glucose donor) activity) [biological aspect of ancestor: GO_REF:0000033]